# COL4A3
Organism: Homo sapiens
Protein name: Collagen alpha-3(IV) chain

Receptors in cell-cell communication lists:
1. CD47 (Leukocyte surface antigen CD47): listed by Baccin 2019 (via LIANA), CellTalkDB, Cellinker (via LIANA), ConnectomeDB2025, EMBRACE (via LIANA), LIANA consensus, LRdb, NicheNet v2, OmniPath ligrecextra, Ramilowski 2015, connectomeDB2020, iTALK; secreted ligand; inferred from the human pair; literature supported; PMID 10493512
2. CD93 (Complement component C1q receptor): listed by Baccin 2019 (via LIANA), CellTalkDB, Cellinker (via LIANA), EMBRACE (via LIANA), LIANA consensus, LRdb, NicheNet v2, OmniPath ligrecextra, Ramilowski 2015, connectomeDB2020, iTALK; secreted ligand; literature supported; PMID 1377218
3. ITGAV (Integrin alpha-V): listed by CellTalkDB, ConnectomeDB2025, EMBRACE (via LIANA), LRdb, NicheNet v2, OmniPath ligrecextra, Ramilowski 2015, connectomeDB2020, iTALK; secreted ligand; literature supported; PMID 12842087, 14610079
4. ITGA2 (Integrin alpha-2): listed by CellTalkDB, ConnectomeDB2025, EMBRACE (via LIANA), LRdb, NicheNet v2, OmniPath ligrecextra, Ramilowski 2015, iTALK; putative; PMID 32196115, 10381815, 12123670
5. ITGB1 (Integrin beta-1): listed by CellTalkDB, ConnectomeDB2025, EMBRACE (via LIANA), LRdb, NicheNet v2, OmniPath ligrecextra, Ramilowski 2015, iTALK; putative; PMID 32196115, 10381815, 12682293
6. ITGA1 (Integrin alpha-1): listed by CellTalkDB, EMBRACE (via LIANA), LRdb, NicheNet v2, OmniPath ligrecextra, Ramilowski 2015, iTALK; putative; PMID 32196115
7. ITGB3 (Integrin beta-3): listed by CellTalkDB, Cellinker (via LIANA), ConnectomeDB2025, LIANA consensus, LRdb, NicheNet v2, OmniPath ligrecextra; PMID 12842087, 10493512, 14610079
8. ITGA10+ITGB1: listed by CellChatDB (via LIANA), CellChatDB v2, CellPhoneDB (via LIANA), ICELLNET (via LIANA), LIANA consensus, OmniPath ligrecextra; COLLAGEN signalling; ecm-receptor; KEGG: hsa04512; PMID 15147720, 21421911, 16988024, 26857815
9. ITGA11+ITGB1: listed by CellChatDB (via LIANA), CellChatDB v2, CellPhoneDB (via LIANA), ICELLNET (via LIANA), LIANA consensus, OmniPath ligrecextra; COLLAGEN signalling; ecm-receptor; KEGG: hsa04512; PMID 15147720, 21421911, 16988024, 26857815
10. ITGA2+ITGB1: listed by CellChatDB (via LIANA), CellChatDB v2, CellPhoneDB (via LIANA), ICELLNET (via LIANA), LIANA consensus, OmniPath ligrecextra; COLLAGEN signalling; ecm-receptor; KEGG: hsa04512; stimulation; PMID 16988024, 26857815, 15147720, 21421911, 12123670
11. ADGRG6 (Adhesion G protein-coupled receptor G6): listed by CellChatDB v2, CellPhoneDB v5, ConnectomeDB2025, ICELLNET v2, OmniPath ligrecextra; ADGRG signalling; cell-cell contact; Adhesion by Collagen/Integrin; adhesion-adhesion; ECM interaction: Adhesion GPCR; inferred from the human pair; PMID 31462748, 28968187, 25118328
12. ITGA1+ITGB1: listed by CellChatDB (via LIANA), CellChatDB v2, CellPhoneDB (via LIANA), ICELLNET (via LIANA), LIANA consensus; COLLAGEN signalling; ecm-receptor; KEGG: hsa04512
13. ITGAV+ITGB8: listed by CellChatDB (via LIANA), CellChatDB v2, Cellinker (via LIANA), LIANA consensus, OmniPath ligrecextra; COLLAGEN signalling; ecm-receptor; KEGG: hsa04512; PMID 14610079, 12842087
14. CD44 (CD44 antigen): listed by CellChatDB (via LIANA), CellChatDB v2, LIANA consensus, OmniPath ligrecextra; COLLAGEN signalling; ecm-receptor; KEGG: hsa04512
15. GP6 (Platelet glycoprotein VI): listed by CellChatDB (via LIANA), CellChatDB v2, LIANA consensus, OmniPath ligrecextra; COLLAGEN signalling; ecm-receptor; KEGG: hsa04512
16. ITGA3+ITGB1: listed by CellChatDB (via LIANA), CellChatDB v2, LIANA consensus, OmniPath ligrecextra; COLLAGEN signalling; ecm-receptor; KEGG: hsa04512
17. ITGA9+ITGB1: listed by CellChatDB (via LIANA), CellChatDB v2, LIANA consensus, OmniPath ligrecextra; COLLAGEN signalling; ecm-receptor; KEGG: hsa04512
18. SDC1 (Syndecan-1): listed by CellChatDB (via LIANA), CellChatDB v2, LIANA consensus, OmniPath ligrecextra; COLLAGEN signalling; ecm-receptor; KEGG: hsa04512
19. DDR1 (Epithelial discoidin domain-containing receptor 1): listed by Cellinker (via LIANA), ConnectomeDB2025, ICELLNET v2; ECM interaction: COL; PMID 16626936, 9659900
20. ITGA3 (Integrin alpha-3): listed by CellTalkDB, LRdb, OmniPath ligrecextra; PMID 32196115
21. SDC4 (Syndecan-4): listed by CellChatDB (via LIANA), CellChatDB v2, OmniPath ligrecextra; COLLAGEN signalling; ecm-receptor; KEGG: hsa04512
22. DDR2 (Discoidin domain-containing receptor 2): listed by Cellinker (via LIANA), ConnectomeDB2025; inferred from the human pair; PMID 9659900
23. ITGB1+ITGA1: listed by CellPhoneDB v5, ICELLNET v2; Adhesion by Collagen/Integrin; adhesion-adhesion; ECM interaction: COL; PMID 15147720, 26857815, 16988024, 21421911
24. ITGB1+ITGA10: listed by CellPhoneDB v5, ICELLNET v2; Adhesion by Collagen/Integrin; adhesion-adhesion; ECM interaction: COL; PMID 15147720, 26857815, 16988024, 21421911
25. ITGB1+ITGA11: listed by CellPhoneDB v5, ICELLNET v2; Adhesion by Collagen/Integrin; adhesion-adhesion; ECM interaction: COL; PMID 15147720, 26857815, 16988024, 21421911
26. ITGB1+ITGA2: listed by CellPhoneDB v5, ICELLNET v2; Adhesion by Collagen/Integrin; adhesion-adhesion; ECM interaction: COL; PMID 15147720, 26857815, 16988024, 21421911
27. ITGB5 (Integrin beta-5): listed by Cellinker (via LIANA), ConnectomeDB2025; PMID 14610079
28. ITGA10 (Integrin alpha-10): listed by NicheNet v2
29. ITGA11 (Integrin alpha-11): listed by NicheNet v2
30. ITGA5 (Integrin alpha-5): listed by ConnectomeDB2025; PMID 12682293
31. ITGB8 (Integrin beta-8): listed by NicheNet v2